DALA transport in Acinetobacter baumannii ATCC 19606 = CIP 70.34 = JCM 6841
Subsystem of Curated model of A. baumannii ATCC 19606 (BioModels MODEL2406250008), a genome-scale metabolic model of Acinetobacter baumannii ATCC 19606 = CIP 70.34 = JCM 6841. It holds 1 reaction and 1 gene.

reaction | equation | compartment | EC | gene rule | PMID
R817: D-Alanine:proton symporter | External D-Alanine [extracellular] + External H+ [extracellular] → D-Alanine [cytoplasm] + H+ [cytoplasm] | several | - | PROKKA_03730 | -